Organism: Saccharomyces cerevisiae S288C
EC: 2.7.1.2

Function
Putative glucokinase involved in phosphorylation of aldohexoses and glucose uptake (By similarity). Involved in sporulation. Required for the full activation of the early meiotic inducer IME1.

Reactions catalysed
D-Glucose + Adenosine triphosphate => Glucose 6-phosphate + Adenosine diphosphate
α-D-Glucose + Adenosine triphosphate => Glucose 6-phosphate + Adenosine diphosphate
Adenosine triphosphate + β-D-Glucose => Adenosine diphosphate + β-D-Glucose 6-phosphate

Enzyme or complex: Hexokinase-2 (Putative glucokinase-2, EMI2, UniProt Q04409)